Ligand: compound 17 [PMID: 23642479]
Type: synthetic organic

Targets:
1. CDC like kinase 1 [CLK1] (inhibitor, inhibition; pIC50 8.7; human; PMID 23642479)
2. CDC like kinase 2 [CLK2] (inhibitor, inhibition; pIC50 7.6; human; PMID 23642479)
3. CDC like kinase 4 [CLK4] (inhibitor, inhibition; pIC50 8.4; human; PMID 23642479)
4. dual specificity tyrosine phosphorylation regulated kinase 1A [DYRK1A] (inhibitor, inhibition; pIC50 8.4; human; PMID 23642479)
5. dual specificity tyrosine phosphorylation regulated kinase 1B [DYRK1B] (inhibitor, inhibition; pIC50 8.1; human; PMID 23642479)